Mir150 (MGI:MGI:2676835)
GO-CAM causal activity model. Organism: Mus musculus.

Annotated activities:
- Mir150 acts causally upstream of or within cellular response to decreased oxygen levels [PMID 19147652]
- Mir150 acts causally upstream of or within cellular response to lipopolysaccharide [PMID 18762567]
- Mir150 acts causally upstream of or within immunoglobulin production [PMID 17927961]
- Mir150 acts causally upstream of or within homeostasis of number of cells [PMID 17923094]
- Mir150 acts causally upstream of or within regulation of gene expression [PMID 17927961]
- Mir150 acts causally upstream of or within long-term synaptic potentiation [PMID 25858512]
- Mir150 acts causally upstream of or within regulation of B cell differentiation [PMID 17927961]
- Mir150 acts causally upstream of or within cellular response to phenylalanine [PMID 26822703]
- Mir150 acts causally upstream of or within cellular response to leukemia inhibitory factor [PMID 20439489]
Other statements:
- Mir150 (part of RISC complex) [PMID 23185045]